References for The Mercuric Ion Pore (Mer) Superfamily (TC 1.A.72)

Yamaguchi, A., Tamang D., and Saier M. (2007). Mercury Transport in Bacteria. [DOI: 10.1007/s11270-007-9334-z]
Amin, A., A. Sarwar, M.A. Saleem, Z. Latif, and S. Opella. (2019). Expression and Purification of Transmembrane Protein MerE from Mercury-Resistant. J Microbiol Biotechnol 29: 274-282.
Barkay, T., S.M. Miller, and A.O. Summers. (2003). Bacterial mercury resistance from atoms to ecosystems. FEMS Microbiol. Rev. 27: 355-384.
Howell, S.C., M.F. Mesleh, and S.J. Opella. (2005). NMR structure determination of a membrane protein with two transmembrane helices in micelles: MerF of the bacterial mercury detoxification system. Biochemistry 44: 5196-5206.
Hwang, H., A. Hazel, P. Lian, J.C. Smith, J.C. Gumbart, and J.M. Parks. (2019). A Minimal Membrane Metal Transport System: Dynamics and Energetics of mer Proteins. J Comput Chem. [Epub: Ahead of Print]
Inoue, C., K. Sugawara, and T. Kusano. (1990). Thiobacillus ferrooxidans mer operon: sequence analysis of the promoter and adjacent genes. Gene 96: 115-120.
Kiyono, M., Y. Sone, R. Nakamura, H. Pan-Hou, and K. Sakabe. (2009). The MerE protein encoded by transposon Tn21 is a broad mercury transporter in Escherichia coli. FEBS Lett. 583: 1127-1131.
Kusano, T., G.Y. Ji, C. Inoue, and S. Silver. (1990). Constitutive synthesis of a transport function encoded by the Thiobacillus ferrooxidans merC gene cloned in Escherichia coli. J. Bacteriol. 172: 2688-2692.
Miller, S.M. (1999). Bacterial detoxification of Hg(II) and organomercurials. Essays Biochem 34: 17-30.
Morby, A.P., J.L. Hobman, and N.L. Brown. (1995). The role of cysteine residues in the transport of mercuric ions by the Tn501 MerT and MerP mercury-resistance proteins. Mol. Microbiol. 17: 25-35.
Peters, S.E., J.L. Hobman, P. Strike, and D.A. Ritchie. (1991). Novel mercury resistance determinants carried by IncJ plasmids pMERPH and R391. Mol. Gen. Genet. 228: 294-299.
Qian, H., L. Sahlman, P.O. Eriksson, C. Hambraeus, U. Edlund, and I. Sethson. (1998). NMR solution structure of the oxidized form of MerP, a mercuric ion binding protein involved in bacterial mercuric ion resistance. Biochemistry 37: 9316-9322.
Sasaki, Y., T. Minakawa, A. Miyazaki, S. Silver, and T. Kusano. (2005). Functional dissection of a mercuric ion transporter, MerC, from Acidithiobacillus ferrooxidans. Biosci. Biotechnol. Biochem. 69: 1394-1402.
Schué, M., L.G. Dover, G.S. Besra, J. Parkhill, and N.L. Brown. (2009). Sequence and analysis of a plasmid-encoded mercury resistance operon from Mycobacterium marinum identifies MerH, a new mercuric ion transporter. J. Bacteriol. 191: 439-444.
Serre, L., E. Rossy, E. Pebay-Peyroula, C. Cohen-Addad, and J. Covès. (2004). Crystal structure of the oxidized form of the periplasmic mercury-binding protein MerP from Ralstonia metallidurans CH34. J. Mol. Biol. 339: 161-171.
Sugio, T., T. Komoda, Y. Okazaki, Y. Takeda, S. Nakamura, and F. Takeuchi. (2010). Volatilization of metal mercury from Organomercurials by highly mercury-resistant Acidithiobacillus ferrooxidans MON-1. Biosci. Biotechnol. Biochem. 74: 1007-1012.
Velasco, A., P. Acebo, N. Flores, and J. Perera. (1999). The mer operon of the acidophilic bacterium Thiobacillus T3.2 diverges from its Thiobacillus ferrooxidans counterpart. Extremophiles 3: 35-43.
Venturi, E., K. Mio, M. Nishi, T. Ogura, T. Moriya, S.J. Pitt, K. Okuda, S. Kakizawa, R. Sitsapesan, C. Sato, and H. Takeshima. (2011). Mitsugumin 23 forms a massive bowl-shaped assembly and cation-conducting channel. Biochemistry 50: 2623-2632.
Wilson, J.R., C. Leang, A.P. Morby, J.L. Hobman, and N.L. Brown. (2000). MerF is a mercury transport protein: different structures but a common mechanism for mercuric ion transporters? FEBS Lett. 472: 78-82.